perfluorooctanoic acid
Gobiocypris rarus, Comparative Toxicogenomics Database, MeSH C023036

Perfluorooctanoic acid affects the expression of mRNA:
- ABCA2, CYP2Y3 (PMID 19162173)

Perfluorooctanoic acid affects the expression of protein:
- CYP3A (PMID 19162173)
